Subunit: TOMM22
Organism: Homo sapiens

Complexes listed under this subunit:
- TOMM20 x2, TOMM5 x2, TOMM6 x2, TOMM22 x2, TOMM7 x2 [PDB; PDB:7vby]
- TOM20-TOM22-pOTC complex: OTC, TOMM20, TOMM22 [CORUM; PMID 10982837]
- TIM23-TOM22-TIM50-HSD3B2 complex: TIMM23, HSD3B2, TIMM50, TOMM22 [CORUM; PMID 21930695]